Mir30b (MGI:MGI:2676908)
Organism: Mus musculus
Type: Gene Ontology causal activity model

Annotated activities:
- Mir30b acts causally upstream of or within sensory perception of sound [expression pattern: PMID 23646144]
- Mir30b acts causally upstream of or within response to bacterium [expression pattern: PMID 24205035]
- Mir30b acts causally upstream of or within cellular response to lipopolysaccharide [direct assay: PMID 18762567]
- Mir30b acts causally upstream of or within cellular hyperosmotic salinity response [direct assay: PMID 17028171]
- Mir30b acts causally upstream of or within long-term synaptic potentiation [expression pattern: PMID 25858512]
- Mir30b acts causally upstream of or within regulation of gene expression [direct assay: PMID 20708584]
- Mir30b acts causally upstream of or within response to oxygen levels [direct assay: PMID 19188439]